S-adenosyl-L-methionine biosynthesis in Streptococcus pyogenes serotype M4 (strain MGAS10750)

Class: Amino-acid biosynthesis

Sub-pathway: S-adenosyl-L-methionine from L-methionine
Step 1 of 1: S-adenosylmethionine synthase, gene metK (MGAS10750_Spy1207), UniProt Q1J626, EC 2.5.1.6
  L-methionine + ATP + H2O = S-adenosyl-L-methionine + phosphate + diphosphate [RHEA:21080]
  Cofactors: Mg(2+), K(+)
  Location: Cytoplasm
  Function: Catalyzes the formation of S-adenosylmethionine (AdoMet) from methionine and ATP. The overall synthetic reaction is composed of two sequential steps, AdoMet formation and the subsequent tripolyphosphate hydrolysis which occurs prior to release of AdoMet from the enzyme.
  Evidence for the pathway: by sequence model
